pentabrominated diphenyl ether 100
Ursus maritimus, Comparative Toxicogenomics Database, MeSH C517827

Pentabrominated diphenyl ether 100 results in increased activity of protein:
- PPARG (PMID 27602593)
